# Bismuth, [milk of] (USP)
KEGG drug D03131

## Efficacy
  Antacid, Astringent

## Class
  Gastrointestinal agent
  DG01975  Agents for peptic ulcer
  DG01954  Antacid

## Classification
  Drug groups > Gastrointestinal agent > DG01975  Agents for peptic ulcer > DG01954  Antacid

## Cross-references
  PubChem: 17397285
